Thiamine metabolism in an organism that the file does not name
Subsystem of Published model iPP668, a genome-scale metabolic model of an organism that the file does not name. It holds 5 reactions.
The model file names no subsystems; reactions are grouped by the subsystem or pathway that their identifiers have in BiGG, VMH, KEGG or MetaCyc, so a group may be only a fragment of its pathway.

1. Thiamin diphosphatase  extracellular (THMDPe), EC 3.1.3.2
   2 h2o + thmpp → h + 2 pi + thm  (extracellular)

2. Thiamin phosphatase (THMP), EC 3.1.3.2
   h2o + thmmp → pi + thm  (cytoplasm)

3. Thiamine diphosphokinase (TMDPK), EC 2.7.6.2
   atp + thm → amp + h + thmpp  (cytoplasm)

4. Thiamine diphosphate kinase (TMDPPK), EC 2.7.4.15, 2.7.6.2
   atp + thmpp → adp + thmtp  (cytoplasm)

5. Thiamin phosphatase  extracellular (THMPe), EC 3.1.3.2
   h2o + thmmp → pi + thm  (extracellular)